Receptor: Cd38
Organism: Mus musculus
Protein name: ADP-ribosyl cyclase/cyclic ADP-ribose hydrolase 1

Ligands in cell-cell communication lists:
Pecam1 (Platelet endothelial cell adhesion molecule): listed by Baccin 2020, CellChatDB v2, ConnectomeDB2025; PECAM2 signalling; cell-cell contact; inferred from the human pair; membrane ligand; curators' verdict: correct; PMID 26407101, 9551996, 23308177
Adenosine diphosphate ribose: listed by MEBOCOST; metabolite transporter